Drug: Salicyl alcohol (USAN)
KEGG drug D05790

## Properties
Formula: C7H8O2
Exact mass: 124.0524
Mol weight: 124.14

## Efficacy
Anesthetic (local)

## Comment
Same as: C02323

## Cross-references
CAS: 90-01-7
PubChem: 47207451
PDB-CCD: SA9[PDBj]
LigandBox: D05790
NIKKAJI: J4.312E
